Lmtk2 (MGI:MGI:3036247)
Organism: Mus musculus
Type: Gene Ontology causal activity model

Annotated activities:
- Lmtk2 acts causally upstream of or within protein autophosphorylation [PMID 15005709]
- Lmtk2 acts causally upstream of or within axon guidance [PMID 15005709]
- Lmtk2 acts causally upstream of or within nervous system development [PMID 15005709]
- Lmtk2 acts causally upstream of or within neurotrophin TRK receptor signaling pathway [PMID 15005709]
- Lmtk2 has protein serine/threonine kinase activity [PMID 15005709]
Other statements:
- Lmtk2 (located in cytoplasm) [PMID 15005709]